Sivakumar2011 - Notch Signaling Pathway (SBML model, repository arakkkkk/testrepo) (part 2 of 2)

Organism: Mammalia
Publication: PMID 21978399
Annotated as: GO:0007219

Sivakumar2011 - Notch Signaling Pathway
Notch is a transmembrane receptor that mediates local cell-cell communication and coordinates a signaling cascade. It plays a key role in modulating cell fate decisions throughout the development of invertebrate and vertebrate species and the misregulation leads to a number of human diseases.
References:
Notch signaling: from the outside in.
Notch signaling in hematopoiesis and early lymphocyte development.
An overview of the Notch signalling pathway.
Notch and cancer: best to avoid the ups and downs.
Notch signaling: control of cell communication and cell fate.
This model is described in the article:
A systems biology approach to model neural stem cell regulation by notch, shh, wnt, and EGF signaling pathways.
Sivakumar KC, Dhanesh SB, Shobana S, James J, Mundayoor S.
Omics: a Journal of Integrative Biology. 2011; 15(10):729-737
Abstract:
The Notch, Sonic Hedgehog (Shh), Wnt, and EGF pathways have long been known to influence cell fate specification in the developing nervous system. Here we attempted to evaluate the contemporary knowledge about neural stem cell differentiation promoted by various drug-based regulations through a systems biology approach. Our model showed the phenomenon of DAPT-mediated antagonism of Enhancer of split [E(spl)] genes and enhancement of Shh target genes by a SAG agonist that were effectively demonstrated computationally and were consistent with experimental studies. However, in the case of model simulation of Wnt and EGF pathways, the model network did not supply any concurrent results with experimental data despite the fact that drugs were added at the appropriate positions. This paves insight into the potential of crosstalks between pathways considered in our study. Therefore, we manually developed a map of signaling crosstalk, which included the species connected by representatives from Notch, Shh, Wnt, and EGF pathways and highlighted the regulation of a single target gene, Hes-1, based on drug-induced simulations. These simulations provided results that matched with experimental studies. Therefore, these signaling crosstalk models complement as a tool toward the discovery of novel regulatory processes involved in neural stem cell maintenance, proliferation, and differentiation during mammalian central nervous system development. To our knowledge, this is the first report of a simple crosstalk map that highlights the differential regulation of neural stem cell differentiation and underscores the flow of positive and negative regulatory signals modulated by drugs.

42. trans_reOR0_2: trans_;Notch_:200/GNb3Fa;Notch_:100 [trans] => trans_Fa;Notch_:200/GNb3Fa;Notch_:100 [trans]
   modifier: trans_OFUT1 [trans] (raises the rate)
   rate = OFUT1_kf_OR0_2 * s1_trans_OFUT1 * s1_trans_sO2 / ((1 + s1_cis_sO0 / OFUT1_Km_OR0_2 + s1_medial_sO0 / OFUT1_Km_OR0_2 + s1_trans_sO0 / OFUT1_Km_OR0_2) * OFUT1_Km_OR0_2)
43. trans_reOR1_0: trans_Fa;Notch_:200/;Notch_:100 [trans] => trans_GNb3Fa;Notch_:200/;Notch_:100 [trans]
   modifier: trans_Fringe [trans] (raises the rate)
   rate = Fringe_kf_OR1_0 * s1_trans_Fringe * s1_trans_sO3 / ((1 + s1_cis_sO3 / Fringe_Km_OR1_0 + s1_medial_sO3 / Fringe_Km_OR1_0 + s1_trans_sO3 / Fringe_Km_OR1_0) * Fringe_Km_OR1_0)
44. trans_reOR1_1: trans_Fa;Notch_:200/Fa;Notch_:100 [trans] => trans_GNb3Fa;Notch_:200/Fa;Notch_:100 [trans]
   modifier: trans_Fringe [trans] (raises the rate)
   rate = Fringe_kf_OR1_1 * s1_trans_Fringe * s1_trans_sO4 / ((1 + s1_cis_sO3 / Fringe_Km_OR1_1 + s1_medial_sO3 / Fringe_Km_OR1_1 + s1_trans_sO3 / Fringe_Km_OR1_1) * Fringe_Km_OR1_1)
45. trans_reOR1_2: trans_Fa;Notch_:200/GNb3Fa;Notch_:100 [trans] => trans_GNb3Fa;Notch_:200/GNb3Fa;Notch_:100 [trans]
   modifier: trans_Fringe [trans] (raises the rate)
   rate = Fringe_kf_OR1_2 * s1_trans_Fringe * s1_trans_sO5 / ((1 + s1_cis_sO3 / Fringe_Km_OR1_2 + s1_medial_sO3 / Fringe_Km_OR1_2 + s1_trans_sO3 / Fringe_Km_OR1_2) * Fringe_Km_OR1_2)
46. trans_reOR2_0: trans_;Notch_:200/;Notch_:100 [trans] => trans_;Notch_:200/Fa;Notch_:100 [trans]
   modifier: trans_OFUT1 [trans] (raises the rate)
   rate = OFUT1_kf_OR2_0 * s1_trans_OFUT1 * s1_trans_sO0 / ((1 + s1_cis_sO0 / OFUT1_Km_OR2_0 + s1_medial_sO0 / OFUT1_Km_OR2_0 + s1_trans_sO0 / OFUT1_Km_OR2_0) * OFUT1_Km_OR2_0)
47. trans_reOR2_1: trans_Fa;Notch_:200/;Notch_:100 [trans] => trans_Fa;Notch_:200/Fa;Notch_:100 [trans]
   modifier: trans_OFUT1 [trans] (raises the rate)
   rate = OFUT1_kf_OR2_1 * s1_trans_OFUT1 * s1_trans_sO3 / ((1 + s1_cis_sO0 / OFUT1_Km_OR2_1 + s1_medial_sO0 / OFUT1_Km_OR2_1 + s1_trans_sO0 / OFUT1_Km_OR2_1) * OFUT1_Km_OR2_1)
48. trans_reOR2_2: trans_GNb3Fa;Notch_:200/;Notch_:100 [trans] => trans_GNb3Fa;Notch_:200/Fa;Notch_:100 [trans]
   modifier: trans_OFUT1 [trans] (raises the rate)
   rate = OFUT1_kf_OR2_2 * s1_trans_OFUT1 * s1_trans_sO6 / ((1 + s1_cis_sO0 / OFUT1_Km_OR2_2 + s1_medial_sO0 / OFUT1_Km_OR2_2 + s1_trans_sO0 / OFUT1_Km_OR2_2) * OFUT1_Km_OR2_2)
49. trans_reOR3_0: trans_;Notch_:200/Fa;Notch_:100 [trans] => trans_;Notch_:200/GNb3Fa;Notch_:100 [trans]
   modifier: trans_Fringe [trans] (raises the rate)
   rate = Fringe_kf_OR3_0 * s1_trans_Fringe * s1_trans_sO1 / ((1 + s1_cis_sO3 / Fringe_Km_OR3_0 + s1_medial_sO3 / Fringe_Km_OR3_0 + s1_trans_sO3 / Fringe_Km_OR3_0) * Fringe_Km_OR3_0)
50. trans_reOR3_1: trans_Fa;Notch_:200/Fa;Notch_:100 [trans] => trans_Fa;Notch_:200/GNb3Fa;Notch_:100 [trans]
   modifier: trans_Fringe [trans] (raises the rate)
   rate = Fringe_kf_OR3_1 * s1_trans_Fringe * s1_trans_sO4 / ((1 + s1_cis_sO3 / Fringe_Km_OR3_1 + s1_medial_sO3 / Fringe_Km_OR3_1 + s1_trans_sO3 / Fringe_Km_OR3_1) * Fringe_Km_OR3_1)
51. trans_reOR3_2: trans_GNb3Fa;Notch_:200/Fa;Notch_:100 [trans] => trans_GNb3Fa;Notch_:200/GNb3Fa;Notch_:100 [trans]
   modifier: trans_Fringe [trans] (raises the rate)
   rate = Fringe_kf_OR3_2 * s1_trans_Fringe * s1_trans_sO7 / ((1 + s1_cis_sO3 / Fringe_Km_OR3_2 + s1_medial_sO3 / Fringe_Km_OR3_2 + s1_trans_sO3 / Fringe_Km_OR3_2) * Fringe_Km_OR3_2)
52. TGN_reOR0_0: TGN_;Notch_:200/;Notch_:100 [TGN] => TGN_Fa;Notch_:200/;Notch_:100 [TGN]
   modifier: TGN_OFUT1 [TGN] (raises the rate)
   rate = OFUT1_kf_OR0_0 * s1_TGN_OFUT1 * s1_TGN_sO0 / ((1 + s1_cis_sO0 / OFUT1_Km_OR0_0 + s1_medial_sO0 / OFUT1_Km_OR0_0 + s1_trans_sO0 / OFUT1_Km_OR0_0 + s1_TGN_sO0 / OFUT1_Km_OR0_0) * OFUT1_Km_OR0_0)
53. TGN_reOR0_1: TGN_;Notch_:200/Fa;Notch_:100 [TGN] => TGN_Fa;Notch_:200/Fa;Notch_:100 [TGN]
   modifier: TGN_OFUT1 [TGN] (raises the rate)
   rate = OFUT1_kf_OR0_1 * s1_TGN_OFUT1 * s1_TGN_sO1 / ((1 + s1_cis_sO0 / OFUT1_Km_OR0_1 + s1_medial_sO0 / OFUT1_Km_OR0_1 + s1_trans_sO0 / OFUT1_Km_OR0_1 + s1_TGN_sO0 / OFUT1_Km_OR0_1) * OFUT1_Km_OR0_1)
54. TGN_reOR0_2: TGN_;Notch_:200/GNb3Fa;Notch_:100 [TGN] => TGN_Fa;Notch_:200/GNb3Fa;Notch_:100 [TGN]
   modifier: TGN_OFUT1 [TGN] (raises the rate)
   rate = OFUT1_kf_OR0_2 * s1_TGN_OFUT1 * s1_TGN_sO2 / ((1 + s1_cis_sO0 / OFUT1_Km_OR0_2 + s1_medial_sO0 / OFUT1_Km_OR0_2 + s1_trans_sO0 / OFUT1_Km_OR0_2 + s1_TGN_sO0 / OFUT1_Km_OR0_2) * OFUT1_Km_OR0_2)
55. TGN_reOR1_0: TGN_Fa;Notch_:200/;Notch_:100 [TGN] => TGN_GNb3Fa;Notch_:200/;Notch_:100 [TGN]
   modifier: TGN_Fringe [TGN] (raises the rate)
   rate = Fringe_kf_OR1_0 * s1_TGN_Fringe * s1_TGN_sO3 / ((1 + s1_cis_sO3 / Fringe_Km_OR1_0 + s1_medial_sO3 / Fringe_Km_OR1_0 + s1_trans_sO3 / Fringe_Km_OR1_0 + s1_TGN_sO3 / Fringe_Km_OR1_0) * Fringe_Km_OR1_0)
56. TGN_reOR1_1: TGN_Fa;Notch_:200/Fa;Notch_:100 [TGN] => TGN_GNb3Fa;Notch_:200/Fa;Notch_:100 [TGN]
   modifier: TGN_Fringe [TGN] (raises the rate)
   rate = Fringe_kf_OR1_1 * s1_TGN_Fringe * s1_TGN_sO4 / ((1 + s1_cis_sO3 / Fringe_Km_OR1_1 + s1_medial_sO3 / Fringe_Km_OR1_1 + s1_trans_sO3 / Fringe_Km_OR1_1 + s1_TGN_sO3 / Fringe_Km_OR1_1) * Fringe_Km_OR1_1)
57. TGN_reOR1_2: TGN_Fa;Notch_:200/GNb3Fa;Notch_:100 [TGN] => TGN_GNb3Fa;Notch_:200/GNb3Fa;Notch_:100 [TGN]
   modifier: TGN_Fringe [TGN] (raises the rate)
   rate = Fringe_kf_OR1_2 * s1_TGN_Fringe * s1_TGN_sO5 / ((1 + s1_cis_sO3 / Fringe_Km_OR1_2 + s1_medial_sO3 / Fringe_Km_OR1_2 + s1_trans_sO3 / Fringe_Km_OR1_2 + s1_TGN_sO3 / Fringe_Km_OR1_2) * Fringe_Km_OR1_2)
58. TGN_reOR2_0: TGN_;Notch_:200/;Notch_:100 [TGN] => TGN_;Notch_:200/Fa;Notch_:100 [TGN]
   modifier: TGN_OFUT1 [TGN] (raises the rate)
   rate = OFUT1_kf_OR2_0 * s1_TGN_OFUT1 * s1_TGN_sO0 / ((1 + s1_cis_sO0 / OFUT1_Km_OR2_0 + s1_medial_sO0 / OFUT1_Km_OR2_0 + s1_trans_sO0 / OFUT1_Km_OR2_0 + s1_TGN_sO0 / OFUT1_Km_OR2_0) * OFUT1_Km_OR2_0)
59. TGN_reOR2_1: TGN_Fa;Notch_:200/;Notch_:100 [TGN] => TGN_Fa;Notch_:200/Fa;Notch_:100 [TGN]
   modifier: TGN_OFUT1 [TGN] (raises the rate)
   rate = OFUT1_kf_OR2_1 * s1_TGN_OFUT1 * s1_TGN_sO3 / ((1 + s1_cis_sO0 / OFUT1_Km_OR2_1 + s1_medial_sO0 / OFUT1_Km_OR2_1 + s1_trans_sO0 / OFUT1_Km_OR2_1 + s1_TGN_sO0 / OFUT1_Km_OR2_1) * OFUT1_Km_OR2_1)
60. TGN_reOR2_2: TGN_GNb3Fa;Notch_:200/;Notch_:100 [TGN] => TGN_GNb3Fa;Notch_:200/Fa;Notch_:100 [TGN]
   modifier: TGN_OFUT1 [TGN] (raises the rate)
   rate = OFUT1_kf_OR2_2 * s1_TGN_OFUT1 * s1_TGN_sO6 / ((1 + s1_cis_sO0 / OFUT1_Km_OR2_2 + s1_medial_sO0 / OFUT1_Km_OR2_2 + s1_trans_sO0 / OFUT1_Km_OR2_2 + s1_TGN_sO0 / OFUT1_Km_OR2_2) * OFUT1_Km_OR2_2)
61. TGN_reOR3_0: TGN_;Notch_:200/Fa;Notch_:100 [TGN] => TGN_;Notch_:200/GNb3Fa;Notch_:100 [TGN]
   modifier: TGN_Fringe [TGN] (raises the rate)
   rate = Fringe_kf_OR3_0 * s1_TGN_Fringe * s1_TGN_sO1 / ((1 + s1_cis_sO3 / Fringe_Km_OR3_0 + s1_medial_sO3 / Fringe_Km_OR3_0 + s1_trans_sO3 / Fringe_Km_OR3_0 + s1_TGN_sO3 / Fringe_Km_OR3_0) * Fringe_Km_OR3_0)
62. TGN_reOR3_1: TGN_Fa;Notch_:200/Fa;Notch_:100 [TGN] => TGN_Fa;Notch_:200/GNb3Fa;Notch_:100 [TGN]
   modifier: TGN_Fringe [TGN] (raises the rate)
   rate = Fringe_kf_OR3_1 * s1_TGN_Fringe * s1_TGN_sO4 / ((1 + s1_cis_sO3 / Fringe_Km_OR3_1 + s1_medial_sO3 / Fringe_Km_OR3_1 + s1_trans_sO3 / Fringe_Km_OR3_1 + s1_TGN_sO3 / Fringe_Km_OR3_1) * Fringe_Km_OR3_1)
63. TGN_reOR3_2: TGN_GNb3Fa;Notch_:200/Fa;Notch_:100 [TGN] => TGN_GNb3Fa;Notch_:200/GNb3Fa;Notch_:100 [TGN]
   modifier: TGN_Fringe [TGN] (raises the rate)
   rate = Fringe_kf_OR3_2 * s1_TGN_Fringe * s1_TGN_sO7 / ((1 + s1_cis_sO3 / Fringe_Km_OR3_2 + s1_medial_sO3 / Fringe_Km_OR3_2 + s1_trans_sO3 / Fringe_Km_OR3_2 + s1_TGN_sO3 / Fringe_Km_OR3_2) * Fringe_Km_OR3_2)
64. Sec_reOR0_0: Sec_;Notch_:200/;Notch_:100 [Sec] => Sec_Fa;Notch_:200/;Notch_:100 [Sec]
   modifier: Sec_OFUT1 [Sec] (raises the rate)
   rate = OFUT1_kf_OR0_0 * s1_Sec_OFUT1 * s1_Sec_sO0 / ((1 + s1_cis_sO0 / OFUT1_Km_OR0_0 + s1_medial_sO0 / OFUT1_Km_OR0_0 + s1_trans_sO0 / OFUT1_Km_OR0_0 + s1_TGN_sO0 / OFUT1_Km_OR0_0 + s1_Sec_sO0 / OFUT1_Km_OR0_0) * OFUT1_Km_OR0_0)
65. Sec_reOR0_1: Sec_;Notch_:200/Fa;Notch_:100 [Sec] => Sec_Fa;Notch_:200/Fa;Notch_:100 [Sec]
   modifier: Sec_OFUT1 [Sec] (raises the rate)
   rate = OFUT1_kf_OR0_1 * s1_Sec_OFUT1 * s1_Sec_sO1 / ((1 + s1_cis_sO0 / OFUT1_Km_OR0_1 + s1_medial_sO0 / OFUT1_Km_OR0_1 + s1_trans_sO0 / OFUT1_Km_OR0_1 + s1_TGN_sO0 / OFUT1_Km_OR0_1 + s1_Sec_sO0 / OFUT1_Km_OR0_1) * OFUT1_Km_OR0_1)
66. Sec_reOR0_2: Sec_;Notch_:200/GNb3Fa;Notch_:100 [Sec] => Sec_Fa;Notch_:200/GNb3Fa;Notch_:100 [Sec]
   modifier: Sec_OFUT1 [Sec] (raises the rate)
   rate = OFUT1_kf_OR0_2 * s1_Sec_OFUT1 * s1_Sec_sO2 / ((1 + s1_cis_sO0 / OFUT1_Km_OR0_2 + s1_medial_sO0 / OFUT1_Km_OR0_2 + s1_trans_sO0 / OFUT1_Km_OR0_2 + s1_TGN_sO0 / OFUT1_Km_OR0_2 + s1_Sec_sO0 / OFUT1_Km_OR0_2) * OFUT1_Km_OR0_2)
67. Sec_reOR1_0: Sec_Fa;Notch_:200/;Notch_:100 [Sec] => Sec_GNb3Fa;Notch_:200/;Notch_:100 [Sec]
   modifier: Sec_Fringe [Sec] (raises the rate)
   rate = Fringe_kf_OR1_0 * s1_Sec_Fringe * s1_Sec_sO3 / ((1 + s1_cis_sO3 / Fringe_Km_OR1_0 + s1_medial_sO3 / Fringe_Km_OR1_0 + s1_trans_sO3 / Fringe_Km_OR1_0 + s1_TGN_sO3 / Fringe_Km_OR1_0 + s1_Sec_sO3 / Fringe_Km_OR1_0) * Fringe_Km_OR1_0)
68. Sec_reOR1_1: Sec_Fa;Notch_:200/Fa;Notch_:100 [Sec] => Sec_GNb3Fa;Notch_:200/Fa;Notch_:100 [Sec]
   modifier: Sec_Fringe [Sec] (raises the rate)
   rate = Fringe_kf_OR1_1 * s1_Sec_Fringe * s1_Sec_sO4 / ((1 + s1_cis_sO3 / Fringe_Km_OR1_1 + s1_medial_sO3 / Fringe_Km_OR1_1 + s1_trans_sO3 / Fringe_Km_OR1_1 + s1_TGN_sO3 / Fringe_Km_OR1_1 + s1_Sec_sO3 / Fringe_Km_OR1_1) * Fringe_Km_OR1_1)
69. Sec_reOR1_2: Sec_Fa;Notch_:200/GNb3Fa;Notch_:100 [Sec] => Sec_GNb3Fa;Notch_:200/GNb3Fa;Notch_:100 [Sec]
   modifier: Sec_Fringe [Sec] (raises the rate)
   rate = Fringe_kf_OR1_2 * s1_Sec_Fringe * s1_Sec_sO5 / ((1 + s1_cis_sO3 / Fringe_Km_OR1_2 + s1_medial_sO3 / Fringe_Km_OR1_2 + s1_trans_sO3 / Fringe_Km_OR1_2 + s1_TGN_sO3 / Fringe_Km_OR1_2 + s1_Sec_sO3 / Fringe_Km_OR1_2) * Fringe_Km_OR1_2)
70. Sec_reOR2_0: Sec_;Notch_:200/;Notch_:100 [Sec] => Sec_;Notch_:200/Fa;Notch_:100 [Sec]
   modifier: Sec_OFUT1 [Sec] (raises the rate)
   rate = OFUT1_kf_OR2_0 * s1_Sec_OFUT1 * s1_Sec_sO0 / ((1 + s1_cis_sO0 / OFUT1_Km_OR2_0 + s1_medial_sO0 / OFUT1_Km_OR2_0 + s1_trans_sO0 / OFUT1_Km_OR2_0 + s1_TGN_sO0 / OFUT1_Km_OR2_0 + s1_Sec_sO0 / OFUT1_Km_OR2_0) * OFUT1_Km_OR2_0)
71. Sec_reOR2_1: Sec_Fa;Notch_:200/;Notch_:100 [Sec] => Sec_Fa;Notch_:200/Fa;Notch_:100 [Sec]
   modifier: Sec_OFUT1 [Sec] (raises the rate)
   rate = OFUT1_kf_OR2_1 * s1_Sec_OFUT1 * s1_Sec_sO3 / ((1 + s1_cis_sO0 / OFUT1_Km_OR2_1 + s1_medial_sO0 / OFUT1_Km_OR2_1 + s1_trans_sO0 / OFUT1_Km_OR2_1 + s1_TGN_sO0 / OFUT1_Km_OR2_1 + s1_Sec_sO0 / OFUT1_Km_OR2_1) * OFUT1_Km_OR2_1)
72. Sec_reOR2_2: Sec_GNb3Fa;Notch_:200/;Notch_:100 [Sec] => Sec_GNb3Fa;Notch_:200/Fa;Notch_:100 [Sec]
   modifier: Sec_OFUT1 [Sec] (raises the rate)
   rate = OFUT1_kf_OR2_2 * s1_Sec_OFUT1 * s1_Sec_sO6 / ((1 + s1_cis_sO0 / OFUT1_Km_OR2_2 + s1_medial_sO0 / OFUT1_Km_OR2_2 + s1_trans_sO0 / OFUT1_Km_OR2_2 + s1_TGN_sO0 / OFUT1_Km_OR2_2 + s1_Sec_sO0 / OFUT1_Km_OR2_2) * OFUT1_Km_OR2_2)
73. Sec_reOR3_0: Sec_;Notch_:200/Fa;Notch_:100 [Sec] => Sec_;Notch_:200/GNb3Fa;Notch_:100 [Sec]
   modifier: Sec_Fringe [Sec] (raises the rate)
   rate = Fringe_kf_OR3_0 * s1_Sec_Fringe * s1_Sec_sO1 / ((1 + s1_cis_sO3 / Fringe_Km_OR3_0 + s1_medial_sO3 / Fringe_Km_OR3_0 + s1_trans_sO3 / Fringe_Km_OR3_0 + s1_TGN_sO3 / Fringe_Km_OR3_0 + s1_Sec_sO3 / Fringe_Km_OR3_0) * Fringe_Km_OR3_0)
74. Sec_reOR3_1: Sec_Fa;Notch_:200/Fa;Notch_:100 [Sec] => Sec_Fa;Notch_:200/GNb3Fa;Notch_:100 [Sec]
   modifier: Sec_Fringe [Sec] (raises the rate)
   rate = Fringe_kf_OR3_1 * s1_Sec_Fringe * s1_Sec_sO4 / ((1 + s1_cis_sO3 / Fringe_Km_OR3_1 + s1_medial_sO3 / Fringe_Km_OR3_1 + s1_trans_sO3 / Fringe_Km_OR3_1 + s1_TGN_sO3 / Fringe_Km_OR3_1 + s1_Sec_sO3 / Fringe_Km_OR3_1) * Fringe_Km_OR3_1)
75. Sec_reOR3_2: Sec_GNb3Fa;Notch_:200/Fa;Notch_:100 [Sec] => Sec_GNb3Fa;Notch_:200/GNb3Fa;Notch_:100 [Sec]
   modifier: Sec_Fringe [Sec] (raises the rate)
   rate = Fringe_kf_OR3_2 * s1_Sec_Fringe * s1_Sec_sO7 / ((1 + s1_cis_sO3 / Fringe_Km_OR3_2 + s1_medial_sO3 / Fringe_Km_OR3_2 + s1_trans_sO3 / Fringe_Km_OR3_2 + s1_TGN_sO3 / Fringe_Km_OR3_2 + s1_Sec_sO3 / Fringe_Km_OR3_2) * Fringe_Km_OR3_2)
76. cis_transportO0: cis_;Notch_:200/;Notch_:100 [cis] => medial_;Notch_:200/;Notch_:100 [medial]
   rate = cis_transport_O0 * s1_cis_sO0
77. cis_transportO3: cis_Fa;Notch_:200/;Notch_:100 [cis] => medial_Fa;Notch_:200/;Notch_:100 [medial]
   rate = cis_transport_O3 * s1_cis_sO3
78. cis_transportO1: cis_;Notch_:200/Fa;Notch_:100 [cis] => medial_;Notch_:200/Fa;Notch_:100 [medial]
   rate = cis_transport_O1 * s1_cis_sO1
79. cis_transportO4: cis_Fa;Notch_:200/Fa;Notch_:100 [cis] => medial_Fa;Notch_:200/Fa;Notch_:100 [medial]
   rate = cis_transport_O4 * s1_cis_sO4
80. cis_transportO2: cis_;Notch_:200/GNb3Fa;Notch_:100 [cis] => medial_;Notch_:200/GNb3Fa;Notch_:100 [medial]
   rate = cis_transport_O2 * s1_cis_sO2
81. cis_transportO5: cis_Fa;Notch_:200/GNb3Fa;Notch_:100 [cis] => medial_Fa;Notch_:200/GNb3Fa;Notch_:100 [medial]
   rate = cis_transport_O5 * s1_cis_sO5
82. cis_transportO6: cis_GNb3Fa;Notch_:200/;Notch_:100 [cis] => medial_GNb3Fa;Notch_:200/;Notch_:100 [medial]
   rate = cis_transport_O6 * s1_cis_sO6
83. cis_transportO7: cis_GNb3Fa;Notch_:200/Fa;Notch_:100 [cis] => medial_GNb3Fa;Notch_:200/Fa;Notch_:100 [medial]
   rate = cis_transport_O7 * s1_cis_sO7
84. cis_transportO8: cis_GNb3Fa;Notch_:200/GNb3Fa;Notch_:100 [cis] => medial_GNb3Fa;Notch_:200/GNb3Fa;Notch_:100 [medial]
   rate = cis_transport_O8 * s1_cis_sO8
85. medial_transportO0: medial_;Notch_:200/;Notch_:100 [medial] => trans_;Notch_:200/;Notch_:100 [trans]
   rate = medial_transport_O0 * s1_medial_sO0
86. medial_transportO3: medial_Fa;Notch_:200/;Notch_:100 [medial] => trans_Fa;Notch_:200/;Notch_:100 [trans]
   rate = medial_transport_O3 * s1_medial_sO3
87. medial_transportO1: medial_;Notch_:200/Fa;Notch_:100 [medial] => trans_;Notch_:200/Fa;Notch_:100 [trans]
   rate = medial_transport_O1 * s1_medial_sO1
88. medial_transportO4: medial_Fa;Notch_:200/Fa;Notch_:100 [medial] => trans_Fa;Notch_:200/Fa;Notch_:100 [trans]
   rate = medial_transport_O4 * s1_medial_sO4
89. medial_transportO2: medial_;Notch_:200/GNb3Fa;Notch_:100 [medial] => trans_;Notch_:200/GNb3Fa;Notch_:100 [trans]
   rate = medial_transport_O2 * s1_medial_sO2
90. medial_transportO5: medial_Fa;Notch_:200/GNb3Fa;Notch_:100 [medial] => trans_Fa;Notch_:200/GNb3Fa;Notch_:100 [trans]
   rate = medial_transport_O5 * s1_medial_sO5
91. medial_transportO6: medial_GNb3Fa;Notch_:200/;Notch_:100 [medial] => trans_GNb3Fa;Notch_:200/;Notch_:100 [trans]
   rate = medial_transport_O6 * s1_medial_sO6
92. medial_transportO7: medial_GNb3Fa;Notch_:200/Fa;Notch_:100 [medial] => trans_GNb3Fa;Notch_:200/Fa;Notch_:100 [trans]
   rate = medial_transport_O7 * s1_medial_sO7
93. medial_transportO8: medial_GNb3Fa;Notch_:200/GNb3Fa;Notch_:100 [medial] => trans_GNb3Fa;Notch_:200/GNb3Fa;Notch_:100 [trans]
   rate = medial_transport_O8 * s1_medial_sO8
94. trans_transportO0: trans_;Notch_:200/;Notch_:100 [trans] => TGN_;Notch_:200/;Notch_:100 [TGN]
   rate = trans_transport_O0 * s1_trans_sO0
95. trans_transportO3: trans_Fa;Notch_:200/;Notch_:100 [trans] => TGN_Fa;Notch_:200/;Notch_:100 [TGN]
   rate = trans_transport_O3 * s1_trans_sO3
96. trans_transportO1: trans_;Notch_:200/Fa;Notch_:100 [trans] => TGN_;Notch_:200/Fa;Notch_:100 [TGN]
   rate = trans_transport_O1 * s1_trans_sO1
97. trans_transportO4: trans_Fa;Notch_:200/Fa;Notch_:100 [trans] => TGN_Fa;Notch_:200/Fa;Notch_:100 [TGN]
   rate = trans_transport_O4 * s1_trans_sO4
98. trans_transportO2: trans_;Notch_:200/GNb3Fa;Notch_:100 [trans] => TGN_;Notch_:200/GNb3Fa;Notch_:100 [TGN]
   rate = trans_transport_O2 * s1_trans_sO2
99. trans_transportO5: trans_Fa;Notch_:200/GNb3Fa;Notch_:100 [trans] => TGN_Fa;Notch_:200/GNb3Fa;Notch_:100 [TGN]
   rate = trans_transport_O5 * s1_trans_sO5
100. trans_transportO6: trans_GNb3Fa;Notch_:200/;Notch_:100 [trans] => TGN_GNb3Fa;Notch_:200/;Notch_:100 [TGN]
   rate = trans_transport_O6 * s1_trans_sO6
101. trans_transportO7: trans_GNb3Fa;Notch_:200/Fa;Notch_:100 [trans] => TGN_GNb3Fa;Notch_:200/Fa;Notch_:100 [TGN]
   rate = trans_transport_O7 * s1_trans_sO7
102. trans_transportO8: trans_GNb3Fa;Notch_:200/GNb3Fa;Notch_:100 [trans] => TGN_GNb3Fa;Notch_:200/GNb3Fa;Notch_:100 [TGN]
   rate = trans_transport_O8 * s1_trans_sO8
103. TGN_transportO0: TGN_;Notch_:200/;Notch_:100 [TGN] => Sec_;Notch_:200/;Notch_:100 [Sec]
   rate = TGN_transport_O0 * s1_TGN_sO0
104. TGN_transportO3: TGN_Fa;Notch_:200/;Notch_:100 [TGN] => Sec_Fa;Notch_:200/;Notch_:100 [Sec]
   rate = TGN_transport_O3 * s1_TGN_sO3
105. TGN_transportO1: TGN_;Notch_:200/Fa;Notch_:100 [TGN] => Sec_;Notch_:200/Fa;Notch_:100 [Sec]
   rate = TGN_transport_O1 * s1_TGN_sO1
106. TGN_transportO4: TGN_Fa;Notch_:200/Fa;Notch_:100 [TGN] => Sec_Fa;Notch_:200/Fa;Notch_:100 [Sec]
   rate = TGN_transport_O4 * s1_TGN_sO4
107. TGN_transportO2: TGN_;Notch_:200/GNb3Fa;Notch_:100 [TGN] => Sec_;Notch_:200/GNb3Fa;Notch_:100 [Sec]
   rate = TGN_transport_O2 * s1_TGN_sO2
108. TGN_transportO5: TGN_Fa;Notch_:200/GNb3Fa;Notch_:100 [TGN] => Sec_Fa;Notch_:200/GNb3Fa;Notch_:100 [Sec]
   rate = TGN_transport_O5 * s1_TGN_sO5
109. TGN_transportO6: TGN_GNb3Fa;Notch_:200/;Notch_:100 [TGN] => Sec_GNb3Fa;Notch_:200/;Notch_:100 [Sec]
   rate = TGN_transport_O6 * s1_TGN_sO6
110. TGN_transportO7: TGN_GNb3Fa;Notch_:200/Fa;Notch_:100 [TGN] => Sec_GNb3Fa;Notch_:200/Fa;Notch_:100 [Sec]
   rate = TGN_transport_O7 * s1_TGN_sO7
111. TGN_transportO8: TGN_GNb3Fa;Notch_:200/GNb3Fa;Notch_:100 [TGN] => Sec_GNb3Fa;Notch_:200/GNb3Fa;Notch_:100 [Sec]
   rate = TGN_transport_O8 * s1_TGN_sO8
112. r1_1: Sec_;Notch_:200/;Notch_:100 [Sec] <=> Notch (unknown) [cytosol]
   rate = s1_Sec_sO0 * transport_Notch_s1_Sec_sO0
113. r1_2: Sec_Fa;Notch_:200/;Notch_:100 [Sec] <=> Notch (unknown) [cytosol]
   rate = s1_Sec_sO3 * transport_Notch_s1_Sec_sO3
114. r1_3: Sec_;Notch_:200/Fa;Notch_:100 [Sec] <=> Notch (unknown) [cytosol]
   rate = s1_Sec_sO1 * transport_Notch_s1_Sec_sO1
115. r1_4: Sec_Fa;Notch_:200/Fa;Notch_:100 [Sec] <=> Notch (unknown) [cytosol]
   rate = s1_Sec_sO4 * transport_Notch_s1_Sec_sO4
116. r1_5: Sec_;Notch_:200/GNb3Fa;Notch_:100 [Sec] <=> Notch (unknown) [cytosol]
   rate = s1_Sec_sO2 * transport_Notch_s1_Sec_sO2
117. r1_6: Sec_Fa;Notch_:200/GNb3Fa;Notch_:100 [Sec] <=> Notch (unknown) [cytosol]
   rate = s1_Sec_sO5 * transport_Notch_s1_Sec_sO5
118. r1_7: Sec_GNb3Fa;Notch_:200/;Notch_:100 [Sec] <=> Notch (unknown) [cytosol]
   rate = s1_Sec_sO6 * transport_Notch_s1_Sec_sO6
119. r1_8: Sec_GNb3Fa;Notch_:200/Fa;Notch_:100 [Sec] <=> Notch (unknown) [cytosol]
   rate = s1_Sec_sO7 * transport_Notch_s1_Sec_sO7
120. r1_9: Sec_GNb3Fa;Notch_:200/GNb3Fa;Notch_:100 [Sec] <=> Notch (unknown) [cytosol]
   rate = s1_Sec_sO8 * transport_Notch_s1_Sec_sO8
121. s_gly0: Notch_ [cytosol] => cis_;Notch_:200/;Notch_:100 [cis]
   rate = s1

Parameters
kcatp_r8 = 0.5; kM_r8_s15 = 1; kcatn_r8 = 1.5; kM_r8_s19 = 2; kM_r8_s63 = 1.5; kcatp_r9 = 1.5; kM_r9_s7 = 1; kcatn_r9 = 0.04; kM_r9_s22 = 0.05; kass_r10 = 2; kdiss_r10 = 0.01; kI_r10_s25 = 1
kcatp_r11 = 0.5; kM_r11_s32 = 1; kcatn_r11 = 0.5; kM_r11_s26 = 1.5; kM_r11_s28 = 1; kass_r13 = 0.5; kdiss_r13 = 2; kcatp_r16 = 1; kcatn_r16 = 1; kM_r16_s39 = 1; ki_r16_s39 = 1; kass_r17 = 1.5
kdiss_r17 = 1.5; kcatp_r18 = 1; kcatn_r18 = 1.5; kM_r18_s4 = 1; ki_r18_s4 = 1.5; kass_r21 = 1.5; kdiss_r21 = 1.5; kI_r21_s2 = 1.5; kcatp_r25 = 1; kM_r25_s53 = 1.5; kcatn_r25 = 1.5; kM_r25_s60 = 1.25
kM_r25_s15 = 1.5; kcatp_r26 = 0.5; kM_r26_s25 = 1.7; kcatn_r26 = 1; kM_r26_s64 = 1.61; kcatp_r28 = 1.71; kcatn_r28 = 1.48; kM_r28_s41 = 1.64; ki_r28_s41 = 1.28; kcatp_r29 = 1.86; kM_r29_s67 = 1.61; kcatn_r29 = 1.78
kM_r29_s18 = 0.15; kM_r29_s15 = 1.87; kass_r30 = 1.95; kass_r31 = 0.055; kdiss_r31 = 2; kass_re16 = 0.004; kdiss_re16 = 2; kI_re16_s81 = 0.00594; OFUT1_kf_OR0_0 = 1 60*second^-1; OFUT1_Km_OR0_0 = 1 litre^-1 10^-6 mole; OFUT1_kf_OR0_1 = 1 60*second^-1; OFUT1_Km_OR0_1 = 1 litre^-1 10^-6 mole
OFUT1_kf_OR0_2 = 1 60*second^-1; OFUT1_Km_OR0_2 = 1 litre^-1 10^-6 mole; Fringe_kf_OR1_0 = 1 60*second^-1; Fringe_Km_OR1_0 = 1 litre^-1 10^-6 mole; Fringe_kf_OR1_1 = 1 60*second^-1; Fringe_Km_OR1_1 = 1 litre^-1 10^-6 mole; Fringe_kf_OR1_2 = 1 60*second^-1; Fringe_Km_OR1_2 = 1 litre^-1 10^-6 mole; OFUT1_kf_OR2_0 = 1 60*second^-1; OFUT1_Km_OR2_0 = 1 litre^-1 10^-6 mole; OFUT1_kf_OR2_1 = 1 60*second^-1; OFUT1_Km_OR2_1 = 1 litre^-1 10^-6 mole
OFUT1_kf_OR2_2 = 1 60*second^-1; OFUT1_Km_OR2_2 = 1 litre^-1 10^-6 mole; Fringe_kf_OR3_0 = 1 60*second^-1; Fringe_Km_OR3_0 = 1 litre^-1 10^-6 mole; Fringe_kf_OR3_1 = 1 60*second^-1; Fringe_Km_OR3_1 = 1 litre^-1 10^-6 mole; Fringe_kf_OR3_2 = 1 60*second^-1; Fringe_Km_OR3_2 = 1 litre^-1 10^-6 mole; cis_transport_O0 = 0.18 60*second^-1; cis_transport_O3 = 0.18 60*second^-1; cis_transport_O1 = 0.18 60*second^-1; cis_transport_O4 = 0.18 60*second^-1
cis_transport_O2 = 0.18 60*second^-1; cis_transport_O5 = 0.18 60*second^-1; cis_transport_O6 = 0.18 60*second^-1; cis_transport_O7 = 0.18 60*second^-1; cis_transport_O8 = 0.18 60*second^-1; medial_transport_O0 = 0.18 60*second^-1; medial_transport_O3 = 0.18 60*second^-1; medial_transport_O1 = 0.18 60*second^-1; medial_transport_O4 = 0.18 60*second^-1; medial_transport_O2 = 0.18 60*second^-1; medial_transport_O5 = 0.18 60*second^-1; medial_transport_O6 = 0.18 60*second^-1
medial_transport_O7 = 0.18 60*second^-1; medial_transport_O8 = 0.18 60*second^-1; trans_transport_O0 = 0.18 60*second^-1; trans_transport_O3 = 0.18 60*second^-1; trans_transport_O1 = 0.18 60*second^-1; trans_transport_O4 = 0.18 60*second^-1; trans_transport_O2 = 0.18 60*second^-1; trans_transport_O5 = 0.18 60*second^-1; trans_transport_O6 = 0.18 60*second^-1; trans_transport_O7 = 0.18 60*second^-1; trans_transport_O8 = 0.18 60*second^-1; TGN_transport_O0 = 0.18 60*second^-1
TGN_transport_O3 = 0.18 60*second^-1; TGN_transport_O1 = 0.18 60*second^-1; TGN_transport_O4 = 0.18 60*second^-1; TGN_transport_O2 = 0.18 60*second^-1; TGN_transport_O5 = 0.18 60*second^-1; TGN_transport_O6 = 0.18 60*second^-1; TGN_transport_O7 = 0.18 60*second^-1; TGN_transport_O8 = 0.18 60*second^-1; transport_Notch_s1_Sec_sO0 = 0.5; transport_Notch_s1_Sec_sO3 = 0.5; transport_Notch_s1_Sec_sO1 = 0.5; transport_Notch_s1_Sec_sO4 = 0.5
transport_Notch_s1_Sec_sO2 = 0.5; transport_Notch_s1_Sec_sO5 = 0.5; transport_Notch_s1_Sec_sO6 = 0.5; transport_Notch_s1_Sec_sO7 = 0.5; transport_Notch_s1_Sec_sO8 = 0.5